Kinetic measurements of one enzymatic reaction
Ovis aries: L-iditol 2-dehydrogenase (EC 1.1.1.14), SORD (P07846). Source: Substrate specificity of sheep liver sorbitol dehydrogenase (PMID 9461546).
  - forward direction; tissue liver; pH 9.9, 23.5 °C; kcat 0.5 s^-1, Km(1,2,7,8-Octanetetrol) 0.04 M, concentration(NAD+) 0.001 M, kcat/Km(1,2,7,8-Octanetetrol) 1.3e+04 M^-1 s^-1

Reaction: NAD+ + 1,2,7,8-Octanetetrol <-> Unknown + NADH + H+ (SABIO-RK)